# XBP1
Organism: Homo sapiens

Complexes listed under this subunit:
bZIP transcription factor complex, ATF6-XBP1: XBP1, ATF6 [ComplexPortal; PMID 17765680, 23661758, 14755292, 28186491, 32046286]